Candidate Homo sapiens genes, from OCR of the figure and alias matching: MTOR, IGF1, TCF7L2, CTNNB1, IGFALS, LEF1, HMGCS2, STAT3, IL6

Caption: Pathways relating diabetes and hepatocellular carcinoma. Interleukin-6 from cancer-associated fibroblast leads to insulin-like growth factor 1 (IGF-1) generation via signal transducers and activators of transcription 3 pathway. The IGF-1 acts on liver cell by autocrine action. Hyperglycemia facilitates acetylation of β-catenin, promoting its nuclear entry and help to form lymphoid enhancer factor 1-β-catenin complexes, displacing transcription factor 7-like 2-corepressor complexes. Thereby Wnt gene transcription enhances. Acid-labile subunit binds peroxisome proliferator-activated receptor gamma and stabilizes it through deubiquitination. Peroxisome proliferator-activated receptor gamma upregulates HMG-CoA synthase 2 that supress epithelial-mesenchymal transition. Mutated p53 increases IGF-1 receptor expression. β-arrestin 2 translocates IGF-1 receptor to endoplasmic reticulum in hepatocellular carcinoma cell. IGF-1 interacts with sarco endoplasmic reticulum Ca2+-ATPase which loads Ca into the ER and creates ER stress. Unfolded protein response sets in as an adaptive mechanism to restore ER homeostasis. Unfolded protein response facilitating cell survival. Activation of the protein kinase B/mammalian target of rapamycin pathway, leading to enhanced glycolysis. Mammalian target of rapamycin upregulates glucose-6-phosphate dehydrogenase which convert glucose-6-phosphate to 6 phosphogluconolactone. Pentose phosphate pathway results in DNA synthesis. Metformin activates adenosine monophosphate-activated protein kinase which inhibit mammalian target of rapamycin complex thereby inhibits cell anabolism and stimulatesglycogen synthase kinase 3 beta which inhibit glycolysis. IGF: Insulin-like growth factor; IL: Interleukin; AKT: Protein kinase B; mTOR: Mammalian target of rapamycin; GLUT: Glucose transporter; ATP: Adenosine triphosphate; AMP: Adenosine monophosphate; PPP: Pentose phosphate pathway; SERCA2: Sarco endoplasmic reticulum Ca2+-ATPase; ER: Endoplasmic reticulum; UPR: Unfolded protein response; EMT: Epithelial-mesenchymal transition; LEF: Lymphoid enhancer factor; HMGCS2: HMG-CoA synthase 2; STAT3: Signal transducers and activators of transcription 3; G-6-P: Glucose-6-phosphate; CAF: Cancer-associated fibroblast; IGFALS: Insulin-like growth factor acid labile subunit; PPAR-γ: Peroxisome proliferator-activated receptor gamma; TCF7 L2: Transcription factor 7-like 2
Paper: Link between type 2 diabetes mellitus and hepatocellular carcinoma. Somdatta Giri, et al. World J Hepatol. 2025 Jul 27;17(7). PMC12308582, F2
Pathway figure: Pathways relating diabetes and hepatocellular carcinoma
